Organism: Streptococcus pyogenes serotype M28 (strain MGAS6180)

Member: Thymidylate synthase, gene thyA (M28_Spy0668), UniProt Q48U25, EC 2.1.1.45
  dUMP + (6R)-5,10-methylene-5,6,7,8-tetrahydrofolate = 7,8-dihydrofolate + dTMP [RHEA:12104]
  Location: Cytoplasm
  Evidence for the pathway: by sequence model

Pathway: dTTP biosynthesis (pyrimidine metabolism) in Streptococcus pyogenes serotype M28 (strain MGAS6180).
